Reaction: 7alpha,25-dihydroxy-4-cholesten-3-one + NADH + H(+) = 7alpha,25-dihydroxycholesterol + NAD(+)
Mass and charge balanced.
Compounds:
- 7alpha,25-dihydroxy-4-cholesten-3-one (MNXM10438; chebi:81013), C27H44O3, charge 0, SMILES C[C@H](CCCC(C)(C)O)[C@H]1CC[C@H]2[C@@H]3[C@H](O)CC4=CC(=O)CC[C@]4(C)[C@H]3CC[C@]12C
- NADH (MNXM10; chebi:57945), C21H27N7O14P2, charge -2, SMILES NC(=O)C1=CN([C@@H]2O[C@H](COP(=O)([O-])OP(=O)([O-])OC[C@H]3O[C@@H](N4C=NC5=C4N=CN=C5N)[C@H](O)[C@@H]3O)[C@@H](O)[C@H]2O)C=CC1
- H(+) (MNXM1; mnx:PROTON), H, charge 1, SMILES [H+]
- 7alpha,25-dihydroxycholesterol (MNXM730753; chebi:37623), C27H46O3, charge 0, SMILES C[C@H](CCCC(C)(C)O)[C@H]1CC[C@H]2[C@@H]3[C@H](O)C=C4C[C@@H](O)CC[C@]4(C)[C@H]3CC[C@]12C
- NAD(+) (MNXM8; chebi:57540), C21H26N7O14P2, charge -1, SMILES NC(=O)C1=CC=C[N+]([C@@H]2O[C@H](COP(=O)([O-])OP(=O)([O-])OC[C@H]3O[C@@H](N4C=NC5=C4N=CN=C5N)[C@H](O)[C@@H]3O)[C@@H](O)[C@H]2O)=C1

The same reaction in each source database:
- KEGG: Cholest-5-ene-3beta,7alpha,25-triol + NAD+ <=> 7alpha,25-Dihydroxy-4-cholesten-3-one + NADH + H+
- Rhea: 7alpha,25-dihydroxycholesterol + NAD(+) = 7alpha,25-dihydroxy-4-cholesten-3-one + NADH + H(+)
- ModelSEED: NAD + 7alpha,25-Dihydroxycholesterol = NADH + H+ + 7alpha,25-Dihydroxy-4-cholesten-3-one
- VMH: h + Nicotinamide adenine dinucleotide - reduced + 7Alpha,25-Dihydroxycholest-4-En-3-One => Nicotinamide adenine dinucleotide + 7alpha,25-dihydroxycholesterol

Names: cholest-5-ene-3beta,7alpha,25-triol:NAD+ 3-oxidoreductase; R08723; cholest-5-ene-3beta,7alpha-diol 3beta-dehydrogenase
EC numbers: 1.1.1.181 (cholest-5-ene-3beta,7alpha-diol 3beta-dehydrogenase)
Source identifiers: KEGG R08723, Rhea 47156, ModelSEED rxn13980, VMH HMR_1778
MetaNetX MNXR112233
